# gar-3, Protein GAR-3 (Caenorhabditis elegans)

Lipid-related gene in the LIPID MAPS Proteome Database (LMP008025). Gene ID 179962. UniProt Q9U7D5.

Synonyms: CELE_Y40H4A.1
GO function: G-protein coupled acetylcholine receptor activity (IEA)
GO process: G-protein coupled acetylcholine receptor signaling pathway (IMP); action potential (IMP); positive regulation of acetylcholine secretion, neurotransmission (IMP); regulation of pharyngeal pumping (IMP)
GO component: integral component of plasma membrane (IDA)
Domains: G protein-coupled receptor, rhodopsin-like; GPCR, rhodopsin-like, 7TM; Muscarinic acetylcholine receptor family